Reactions and enzymes of one metabolic pathway
1. ATP + 5-amino-1-(5-phospho-D-ribosyl)imidazole-4-carboxylate + L-aspartate = ADP + phosphate + (S)-2-[5-amino-1-(5-phospho-D-ribosyl)imidazole-4-carboxamido]succinate
   enzyme: phosphoribosylaminoimidazolesuccinocarboxamide synthase (EC 6.3.2.6) [Homo sapiens PAICS; Mus musculus Paics; Saccharomyces cerevisiae S288C ADE1; Escherichia coli K-12 purC; Arabidopsis thaliana PUR7; Bacillus subtilis subsp. subtilis str. 168 purC]
   note: natural substrates
   ids: KEGG R04591; MetaCyc SAICARSYN-RXN; BRENDA BR122
2. IMP + H2O = 5-formamido-1-(5-phospho-D-ribosyl)imidazole-4-carboxamide
   enzyme: IMP cyclohydrolase (EC 3.5.4.10) [Homo sapiens ATIC; Mus musculus Atic; Saccharomyces cerevisiae S288C ADE16, ADE17; Escherichia coli K-12 purH; Bacillus subtilis subsp. subtilis str. 168 purH]
   note: natural substrates
   ids: KEGG R01127; MetaCyc IMPCYCLOHYDROLASE-RXN; SABIO-RK 123; BRENDA BR19263
3. ATP + 5-amino-1-(5-phospho-D-ribosyl)imidazole + HCO3- + H+ = ADP + phosphate + 5-carboxyamino-1-(5-phospho-D-ribosyl)imidazole
   enzyme: 5-(carboxyamino)imidazole ribonucleotide synthase (EC 6.3.4.18) [Escherichia coli K-12 purK; Bacillus subtilis subsp. subtilis str. 168 purK]
   note: natural substrates
   ids: KEGG R07404; MetaCyc RXN0-742; SABIO-RK 8893; BRENDA BR48708
4. 10-formyltetrahydrofolate + 5-amino-1-(5-phospho-D-ribosyl)imidazole-4-carboxamide = tetrahydrofolate + 5-formamido-1-(5-phospho-D-ribosyl)imidazole-4-carboxamide
   enzyme: phosphoribosylaminoimidazolecarboxamide formyltransferase (EC 2.1.2.3) [Homo sapiens ATIC; Mus musculus Atic; Saccharomyces cerevisiae S288C ADE16, ADE17; Escherichia coli K-12 purH; Bacillus subtilis subsp. subtilis str. 168 purH]
   note: natural substrates
   ids: KEGG R04560; MetaCyc AICARTRANSFORM-RXN; SABIO-RK 122; BRENDA BR43942
5. (S)-2-[5-amino-1-(5-phospho-D-ribosyl)imidazole-4-carboxamido]succinate = fumarate + 5-amino-1-(5-phospho-D-ribosyl)imidazole-4-carboxamide
   enzyme: adenylosuccinate lyase (EC 4.3.2.2) [Homo sapiens ADSL; Mus musculus Adsl; Saccharomyces cerevisiae S288C ADE13; Escherichia coli K-12 purB; Bacillus subtilis subsp. subtilis str. 168 purB]
   note: natural substrates
   ids: KEGG R04559; MetaCyc AICARSYN-RXN; SABIO-RK 121; BRENDA BR12741
6. 5-carboxyamino-1-(5-phospho-D-ribosyl)imidazole = 5-amino-1-(5-phospho-D-ribosyl)imidazole-4-carboxylate
   enzyme: 5-(carboxyamino)imidazole ribonucleotide mutase (EC 5.4.99.18) [Escherichia coli K-12 purE; Bacillus subtilis subsp. subtilis str. 168 purE]
   note: The EC number 5.4.99.18 has been proposed for this reaction, but has not been approved yet.; natural substrates
   ids: KEGG R07405; MetaCyc RXN0-743; SABIO-RK 9083; BRENDA BR48707
Gene names in square brackets are Swiss-Prot proteins with that EC number.

Pathway: inosine-5'-phosphate biosynthesis I (MetaCyc pathway; reactions matched in BKMS-react)